Curated chemical-gene interactions, Comparative Toxicogenomics Database
Organism: organism not stated

The compound results in decreased activity of protein:
- ALOX5 (PMID 14569062)
- ALOX5AP (PMID 15888248)
- PPARA (PMID 16256120)
- PTGES (PMID 21466167)
- PTGS1 (PMID 23305233)

The compound analog results in decreased activity of protein:
- PTGES (PMID 21323313)

Interactions in context:
- the compound binds to and results in decreased activity of PPARA protein (PMID 15975614, 17047030, 19683050)

Compound: MK-886 (MeSH C060893)
